Metabolite comparison between mild cognitive impairment subgroups
Metabolic phenotyping reveals a reduction in the bioavailability of serotonin and kynurenine pathway metabolites in both the urine and serum of individuals living with Alzheimer’s disease. Luke Whiley, et al. Alzheimers Res Ther. 2021;13:20. PMC7797094, F6

Metabolite comparison between mild cognitive impairment subgroups. Boxplots highlighting differences between metabolite concentrations in serum when comparing two subgroups of participants with a baseline clinical diagnosis of mild cognitive impairment (MCI). The first group (blue) remained cognitively stable throughout follow-up study visits (stable MCI (sMCI)), whilst the second group (yellow) experienced a deterioration in cognition and converted to a clinical diagnosis of AD at follow-up (converting MCI (cMCI)). Boxplots are only presented for the metabolites in the serotonin and kynurenine pathways that reported significant differences between control, MCI and AD participant groups in phases 1 and 2 of the study (Supplementary Figs. S and S). No significant differences were observed between the sMCI and cMCI groups in this study
